MNXR198797: reaction in the MetaNetX namespace

Reaction: 8-amino-8-demethylriboflavin + phosphate = 8-amino-8-demethylriboflavin 5'-phosphate + H2O
Mass and charge balanced.
Compounds:
- 8-amino-8-demethylriboflavin (MNXM1364347; chebi:136518), C16H18N5O6, charge -1, SMILES CC1=CC2=C(C=C1N)N(C[C@H](O)[C@H](O)[C@H](O)CO)C1=NC(=O)[N-]C(=O)C1=N2
- phosphate (MNXM9; chebi:43474), HO4P, charge -2, SMILES [H]OP(=O)([O-])[O-]
- 8-amino-8-demethylriboflavin 5'-phosphate (MNXM1364562; chebi:139569), C16H17N5O9P, charge -3, SMILES CC1=CC2=C(C=C1N)N(C[C@H](O)[C@H](O)[C@H](O)COP(=O)([O-])[O-])C1=NC(=O)[N-]C(=O)C1=N2
- H2O (WATER; mnx:WATER), H2O, charge 0, SMILES [H]O[H]
EC numbers: 3.1.3

The same reaction in each source database:
- MetaCyc RXN-18506: 8-amino-8-demethylriboflavin 5'-phosphate + H2O => 8-amino-8-demethylriboflavin + phosphate
